Relations of Homo sapiens RPS26P31 in Comparative Toxicogenomics Database, through Pathway Commons

RPS26P31 is affected by chloropicrin [PMID 26352163]; folic acid [PMID 27293554].